RHEA:10208: arginyltransferase

Enzyme classification: EC 2.3.2.8, arginyltransferase
Equation: an N-terminal L-alpha-aminoacyl-[protein] + L-arginyl-tRNA(Arg) = an N-terminal L-arginyl-L-aminoacyl-[protein] + tRNA(Arg) + H(+)
Left side:
- an N-terminal L-alpha-aminoacyl-[protein]: GENERIC:10636; reactive part N-terminal L-alpha-amino-acid residue (CHEBI:78597)
- L-arginyl-tRNA(Arg): GENERIC:9673; reactive part 3'-(L-arginyl)adenylyl group (CHEBI:78513)
Right side:
- an N-terminal L-arginyl-L-aminoacyl-[protein]: GENERIC:10638; reactive part N-terminal L-arginyl-L-alpha-amino acid residue (CHEBI:83562)
- tRNA(Arg): GENERIC:9658; reactive part AMP 3'-end residue (CHEBI:78442)
- H(+) [hydron]: CHEBI:15378; formula H, charge 1; SMILES [H+]
Reaction SMILES (left to right): *C(=O)[C@H](*)[NH3+].*P(=O)([O-])OC[C@H]1O[C@@H](N2C=NC3=C2N=CN=C3N)[C@H](O)[C@@H]1OC(=O)[C@@H]([NH3+])CCCNC(N)=[NH2+]>>*C(=O)[C@H](*)NC(=O)[C@@H]([NH3+])CCCNC(N)=[NH2+].*P(=O)([O-])OC[C@H]1O[C@@H](N2C=NC3=C(N)N=CN=C32)[C@H](O)[C@@H]1O.[H+]
Status: approved, chemically balanced.
Gene Ontology function: GO:0004057 arginyl-tRNA--protein transferase activity
Cross-references: MetaCyc ARGINYLTRANSFERASE-RXN; KEGG R03862

Enzymes curated in Swiss-Prot (9 proteins, 8 organisms):
- Homo sapiens (Human): ATE1, Arginyl-tRNA--protein transferase 1 (O95260; physiological direction left-to-right; experimental; PMID:34893540)
- Mus musculus (Mouse): Ate1, Arginyl-tRNA--protein transferase 1 (Q9Z2A5; physiological direction left-to-right; experimental; PMID:16002466, PMID:25369936)
- Saccharomyces cerevisiae (strain ATCC 204508 / S288c) (Baker's yeast): ATE1, Arginyl-tRNA--protein transferase 1 (P16639; physiological direction left-to-right; experimental; PMID:2185248)
- Arabidopsis thaliana (Mouse-ear cress): ATE2, Arginyl-tRNA--protein transferase 2 (Q9C776; curator inference); ATE1, Arginyl-tRNA--protein transferase 1 (Q9ZT48; curator inference)
- Dictyostelium discoideum (Social amoeba): ate1, Arginyl-tRNA--protein transferase 1 (Q55EI0)
- Drosophila melanogaster (Fruit fly): Ate1, Arginyl-tRNA--protein transferase 1 (O96539)
- Macaca fascicularis (Crab-eating macaque) (Cynomolgus monkey): ATE1, Arginyl-tRNA--protein transferase 1 (Q2PFX0; physiological direction left-to-right; by similarity)
- Schizosaccharomyces pombe (strain 972 / ATCC 24843) (Fission yeast): SPAC3C7.07c, Arginyl-tRNA--protein transferase 1 (O14133)

Literature: PMID:5811819, PMID:4572514, PMID:5416661
